Reaction: carbon-monoxide:quinone oxidoreductase
KEGG reaction R11168

## Equation
CO + Quinone + H2O <=> CO2 + Hydroquinone

## Compounds
H2O (C00001, H2O)
CO2 (C00011, CO2)
CO (C00237, CO)
Quinone (C15602)
Hydroquinone (C15603)

## Substrate-product pairs
CO2 / CO (RC02800)

## Enzymes
aerobic carbon monoxide dehydrogenase (EC 1.2.5.3)

## Orthologs
aerobic carbon-monoxide dehydrogenase small subunit (coxS, K03518)
aerobic carbon-monoxide dehydrogenase medium subunit (coxM, cutM, K03519)
aerobic carbon-monoxide dehydrogenase large subunit (coxL, cutL, K03520)

## Cross-references
RHEA: 48883
